Reaction: 1,4,5,6-Tetrahydro-6-pyridazinone-3-carboxylic acid (MNXM165426) + L-glutamate (MNXM741173) = L-gamma-Glutamyl glyoxylic acid hydrazone (MNXM168114)
Not balanced or not checked.
Compounds:
- 1,4,5,6-Tetrahydro-6-pyridazinone-3-carboxylic acid (MNXM165426; sabiorkM:25189)
- L-glutamate (MNXM741173; chebi:29985), C5H8NO4, charge -1, SMILES [NH3+][C@@H](CCC(=O)[O-])C(=O)[O-]
- L-gamma-Glutamyl glyoxylic acid hydrazone (MNXM168114; sabiorkM:25242)

The same reaction in each source database:
- SABIO-RK: L-gamma-Glutamyl glyoxylic acid hydrazone = L-Glutamate + 1,4,5,6-Tetrahydro-6-pyridazinone-3-carboxylic acid

Names: glutamine--pyruvate transaminase
EC numbers: 2.6.1.15 (glutamine--pyruvate transaminase)
Source identifiers: SABIO-RK 10381
MetaNetX MNXR129667
